Exchange and demand reactions in Clostridium acetobutylicum ATCC 824
Subsystem of OptFlux repository model iCac802, a genome-scale metabolic model of Clostridium acetobutylicum ATCC 824. It holds 117 reactions.

Boundary reactions, cytoplasm, leaves the system: Biomass.

Boundary reactions, extracellular, both ways: H+; NH3; Phosphate; D-Glucose; Sulfate; H2O; CO2; N2.

Boundary reactions, extracellular, leaves the system: K+; Zn2+; Cd2+; L-Glutamine; D-Mannitol; D-Fructose; Molybdate; CELB; Sucrose; Glycerol-3-phosphate; Cl-; Nitrate; Melibiose; Na+; Glycerol; Ferrichrome; Putrescine; Spermidine; XAN; L-Cysteine; L-Methionine; L-Methionine S-oxide; L-methionine R-oxide; D-Methionine; Fe2+; Galactose; L-Arabinose; Xylose; BIOT; Salicin; Ursin; D-Ribose; D-Mannose; D-Serine; L-Proline; Formate; Nitrite; Dulcose; GLUM; N-Acetyl-D-mannosamine; TRHL; Sorbitol; Mg; Co2+; L-Threonine; met-L-ala-L; gly-asp-L; Ala-Leu; Gly-Cys; L-alanylglycine; Gly-Met; Gly-Tyr; Ala-His; gly-glu-L; Gly-Leu; ala-L-asp-L; Cys-Gly; Gly-Phe; ala-L-Thr-L; ala-L-glu-L; Gly-Gln; gly-pro-L; gly-asn-L; Ala-Gln; Vitamin B12; Cbl; Vitamin B12r; L-Lysine; Aminoethanol; HYXN; GLCN; Riboflavin; BET; LACT; Mn2+; Maltose; L-Idonate; L-Tryptophan; Spermine; Cu2+; Ca2+; ACTN; fe3; O2; Succinate; Thiamin; ABEE; Urea; Acetone; Ethanol; n-Butanol; trdrd; Reducedferredoxin; H2.

Boundary reactions, extracellular, closed by default: L-Malate; N-Acetyl-D-glucosamine; L-Serine; Glycine; D-Alanine; 2-Oxoglutarate; L-Isoleucine; L-Leucine; L-Valine; L-Glutamate; Uracil; L-Lactate.

Boundary reactions, extracellular, enters the system: Butyrate; Acetate.